Riboflavin biosynthesis: steps and enzymes across species

Class: Cofactor biosynthesis. Curated in 656 organisms.

Members:
- 2-amino-5-formylamino-6-ribosylaminopyrimidin-4(3H)-one 5'-monophosphate deformylase (EC 3.5.1.102), 18 proteins: 2-amino-5-formylamino-6-(5-phospho-D-ribosylamino)pyrimidin-4(3H)-one + H2O = 2,5-diamino-6-(1-D-ribosylamino)pyrimidin-4(3H)-one 5'-phosphate + formate + H(+)
- 2,5-diamino-6-ribosylamino-4(3H)-pyrimidinone 5'-phosphate reductase (EC 1.1.1.302), 12 proteins: 2,5-diamino-6-(1-D-ribitylamino)pyrimidin-4(3H)-one 5'-phosphate + NADP(+) = 2,5-diamino-6-(1-D-ribosylamino)pyrimidin-4(3H)-one 5'-phosphate + NADPH + H(+); 2,5-diamino-6-(1-D-ribitylamino)pyrimidin-4(3H)-one 5'-phosphate + NAD(+) = 2,5-diamino-6-(1-D-ribosylamino)pyrimidin-4(3H)-one 5'-phosphate + NADH + H(+)

Sub-pathway: 2-hydroxy-3-oxobutyl phosphate from D-ribulose 5-phosphate
Step 1 of 1:
- 3,4-dihydroxy-2-butanone 4-phosphate synthase (EC 4.1.99.12), 162 proteins: D-ribulose 5-phosphate = (2S)-2-hydroxy-3-oxobutyl phosphate + formate + H(+)
- Riboflavin biosynthesis protein RibBA (EC 4.1.99.12, 3.5.4.25), 80 proteins: D-ribulose 5-phosphate = (2S)-2-hydroxy-3-oxobutyl phosphate + formate + H(+); GTP + 4 H2O = 2,5-diamino-6-hydroxy-4-(5-phosphoribosylamino)-pyrimidine + formate + 2 phosphate + 3 H(+)
- Bifunctional riboflavin biosynthesis protein RIBA 1, chloroplastic (EC 4.1.99.12, 3.5.4.25), 1 protein: D-ribulose 5-phosphate = (2S)-2-hydroxy-3-oxobutyl phosphate + formate + H(+); GTP + 4 H2O = 2,5-diamino-6-hydroxy-4-(5-phosphoribosylamino)-pyrimidine + formate + 2 phosphate + 3 H(+)
- Monofunctional riboflavin biosynthesis protein RIBA 2, chloroplastic (EC 4.1.99.12), 1 protein: D-ribulose 5-phosphate = (2S)-2-hydroxy-3-oxobutyl phosphate + formate + H(+)
- Probable bifunctional riboflavin biosynthesis protein RIBA 1, chloroplastic (EC 4.1.99.12, 3.5.4.25), 1 protein: D-ribulose 5-phosphate = (2S)-2-hydroxy-3-oxobutyl phosphate + formate + H(+); GTP + 4 H2O = 2,5-diamino-6-hydroxy-4-(5-phosphoribosylamino)-pyrimidine + formate + 2 phosphate + 3 H(+)
- Probable bifunctional riboflavin biosynthesis protein RIBA 2, chloroplastic (EC 4.1.99.12, 3.5.4.25), 1 protein: D-ribulose 5-phosphate = (2S)-2-hydroxy-3-oxobutyl phosphate + formate + H(+); GTP + 4 H2O = 2,5-diamino-6-hydroxy-4-(5-phosphoribosylamino)-pyrimidine + formate + 2 phosphate + 3 H(+)

Sub-pathway: 5-amino-6-(D-ribitylamino)uracil from GTP
Members:
- Probable GTP cyclohydrolase-2 (EC 3.5.4.25), 1 protein: GTP + 4 H2O = 2,5-diamino-6-hydroxy-4-(5-phosphoribosylamino)-pyrimidine + formate + 2 phosphate + 3 H(+)
Step 1 of 4:
- GTP cyclohydrolase-2 (EC 3.5.4.25), 134 proteins: GTP + 4 H2O = 2,5-diamino-6-hydroxy-4-(5-phosphoribosylamino)-pyrimidine + formate + 2 phosphate + 3 H(+)
- Riboflavin biosynthesis protein RibBA (EC 4.1.99.12, 3.5.4.25), 80 proteins: D-ribulose 5-phosphate = (2S)-2-hydroxy-3-oxobutyl phosphate + formate + H(+); GTP + 4 H2O = 2,5-diamino-6-hydroxy-4-(5-phosphoribosylamino)-pyrimidine + formate + 2 phosphate + 3 H(+)
- Bifunctional riboflavin biosynthesis protein RIBA 1, chloroplastic (EC 4.1.99.12, 3.5.4.25), 1 protein: D-ribulose 5-phosphate = (2S)-2-hydroxy-3-oxobutyl phosphate + formate + H(+); GTP + 4 H2O = 2,5-diamino-6-hydroxy-4-(5-phosphoribosylamino)-pyrimidine + formate + 2 phosphate + 3 H(+)
- Monofunctional riboflavin biosynthesis protein RIBA 3, chloroplastic (EC 3.5.4.25), 1 protein: GTP + 4 H2O = 2,5-diamino-6-hydroxy-4-(5-phosphoribosylamino)-pyrimidine + formate + 2 phosphate + 3 H(+)
- Probable bifunctional riboflavin biosynthesis protein RIBA 1, chloroplastic (EC 4.1.99.12, 3.5.4.25), 1 protein: D-ribulose 5-phosphate = (2S)-2-hydroxy-3-oxobutyl phosphate + formate + H(+); GTP + 4 H2O = 2,5-diamino-6-hydroxy-4-(5-phosphoribosylamino)-pyrimidine + formate + 2 phosphate + 3 H(+)
- Probable bifunctional riboflavin biosynthesis protein RIBA 2, chloroplastic (EC 4.1.99.12, 3.5.4.25), 1 protein: D-ribulose 5-phosphate = (2S)-2-hydroxy-3-oxobutyl phosphate + formate + H(+); GTP + 4 H2O = 2,5-diamino-6-hydroxy-4-(5-phosphoribosylamino)-pyrimidine + formate + 2 phosphate + 3 H(+)
- Probable monofunctional riboflavin biosynthesis protein RIBA 3, chloroplastic (EC 3.5.4.25), 1 protein: GTP + 4 H2O = 2,5-diamino-6-hydroxy-4-(5-phosphoribosylamino)-pyrimidine + formate + 2 phosphate + 3 H(+)
- Riboflavin biosynthesis protein VVA0006 (EC 3.2.2.-, 3.5.4.25), 1 protein: 2,5-diamino-6-hydroxy-4-(5-phosphoribosylamino)-pyrimidine + H2O = 2,5,6-triamino-4-hydroxypyrimidine + D-ribose 5-phosphate; 5-amino-6-(5-phospho-D-ribosylamino)uracil + H2O = 5,6-diaminouracil + D-ribose 5-phosphate; GTP + 4 H2O = 2,5-diamino-6-hydroxy-4-(5-phosphoribosylamino)-pyrimidine + formate + 2 phosphate + 3 H(+)
Step 2 of 4:
- Riboflavin biosynthesis protein RibD (EC 3.5.4.26, 1.1.1.193), 14 proteins: 2,5-diamino-6-hydroxy-4-(5-phosphoribosylamino)-pyrimidine + H2O + H(+) = 5-amino-6-(5-phospho-D-ribosylamino)uracil + NH4(+); 5-amino-6-(5-phospho-D-ribitylamino)uracil + NADP(+) = 5-amino-6-(5-phospho-D-ribosylamino)uracil + NADPH + H(+)
- Diaminohydroxyphosphoribosylamino-pyrimidine deaminase (EC 3.5.4.26), 4 proteins: 2,5-diamino-6-hydroxy-4-(5-phosphoribosylamino)-pyrimidine + H2O + H(+) = 5-amino-6-(5-phospho-D-ribosylamino)uracil + NH4(+)
- Riboflavin biosynthesis protein PYRD, chloroplastic (EC 3.5.4.26), 2 proteins: 2,5-diamino-6-hydroxy-4-(5-phosphoribosylamino)-pyrimidine + H2O + H(+) = 5-amino-6-(5-phospho-D-ribosylamino)uracil + NH4(+)
- Bifunctional protein rib2 (EC 2.1.1.-, 3.5.4.26), 1 protein: L-lysyl-[protein] + S-adenosyl-L-methionine = N(6)-methyl-L-lysyl-[protein] + S-adenosyl-L-homocysteine + H(+); 2,5-diamino-6-hydroxy-4-(5-phosphoribosylamino)-pyrimidine + H2O + H(+) = 5-amino-6-(5-phospho-D-ribosylamino)uracil + NH4(+)
- Bifunctional protein RIB2 (EC 5.4.99.28, 3.5.4.26), 1 protein: uridine(32) in tRNA = pseudouridine(32) in tRNA; 2,5-diamino-6-hydroxy-4-(5-phosphoribosylamino)-pyrimidine + H2O + H(+) = 5-amino-6-(5-phospho-D-ribosylamino)uracil + NH4(+)
Step 3 of 4:
- Riboflavin biosynthesis protein RibD (EC 3.5.4.26, 1.1.1.193), 14 proteins: 2,5-diamino-6-hydroxy-4-(5-phosphoribosylamino)-pyrimidine + H2O + H(+) = 5-amino-6-(5-phospho-D-ribosylamino)uracil + NH4(+); 5-amino-6-(5-phospho-D-ribitylamino)uracil + NADP(+) = 5-amino-6-(5-phospho-D-ribosylamino)uracil + NADPH + H(+)
- Riboflavin biosynthesis protein PYRR, chloroplastic (EC 1.1.1.193, 3.2.2.-), 2 proteins: 5-amino-6-(5-phospho-D-ribitylamino)uracil + NADP(+) = 5-amino-6-(5-phospho-D-ribosylamino)uracil + NADPH + H(+); 2,5-diamino-6-hydroxy-4-(5-phosphoribosylamino)-pyrimidine + H2O = 2,5,6-triamino-4-hydroxypyrimidine + D-ribose 5-phosphate; 5-amino-6-(5-phospho-D-ribosylamino)uracil + H2O = 5,6-diaminouracil + D-ribose 5-phosphate
- 5-amino-6-(5-phosphoribosylamino)uracil reductase (EC 1.1.1.193), 2 proteins: 5-amino-6-(5-phospho-D-ribitylamino)uracil + NADP(+) = 5-amino-6-(5-phospho-D-ribosylamino)uracil + NADPH + H(+)
Step 4 of 4:
- 5-amino-6-(5-phospho-D-ribitylamino)uracil phosphatase YbjI (EC 3.1.3.104), 1 protein: 5-amino-6-(5-phospho-D-ribitylamino)uracil + H2O = 5-amino-6-(D-ribitylamino)uracil + phosphate
- 5-amino-6-(5-phospho-D-ribitylamino)uracil phosphatase YigB (EC 3.1.3.104), 1 protein: 5-amino-6-(5-phospho-D-ribitylamino)uracil + H2O = 5-amino-6-(D-ribitylamino)uracil + phosphate
- 5-amino-6-(5-phospho-D-ribitylamino)uracil phosphatase YcsE (EC 3.1.3.104), 1 protein: 5-amino-6-(5-phospho-D-ribitylamino)uracil + H2O = 5-amino-6-(D-ribitylamino)uracil + phosphate
- 5-amino-6-(5-phospho-D-ribitylamino)uracil phosphatase YitU (EC 3.1.3.104), 1 protein: 5-amino-6-(5-phospho-D-ribitylamino)uracil + H2O = 5-amino-6-(D-ribitylamino)uracil + phosphate
- 5-amino-6-(5-phospho-D-ribitylamino)uracil phosphatase YwtE (EC 3.1.3.104), 1 protein: 5-amino-6-(5-phospho-D-ribitylamino)uracil + H2O = 5-amino-6-(D-ribitylamino)uracil + phosphate
- D-ribitol-5-phosphate phosphatase (EC 3.1.3.-, 3.1.3.104), 1 protein: D-ribitol 1-phosphate + H2O = ribitol + phosphate; D-ribitol 5-phosphate + H2O = ribitol + phosphate; 5-amino-6-(5-phospho-D-ribitylamino)uracil + H2O = 5-amino-6-(D-ribitylamino)uracil + phosphate

Sub-pathway: riboflavin from 2-hydroxy-3-oxobutyl phosphate and 5-amino-6-(D-ribitylamino)uracil
Step 1 of 2:
- 6,7-dimethyl-8-ribityllumazine synthase (EC 2.5.1.78), 594 proteins: (2S)-2-hydroxy-3-oxobutyl phosphate + 5-amino-6-(D-ribitylamino)uracil = 6,7-dimethyl-8-(1-D-ribityl)lumazine + phosphate + 2 H2O + H(+)
- 6,7-dimethyl-8-ribityllumazine synthase 1 (EC 2.5.1.78), 10 proteins: (2S)-2-hydroxy-3-oxobutyl phosphate + 5-amino-6-(D-ribitylamino)uracil = 6,7-dimethyl-8-(1-D-ribityl)lumazine + phosphate + 2 H2O + H(+)
- 6,7-dimethyl-8-ribityllumazine synthase 2 (EC 2.5.1.78), 10 proteins: (2S)-2-hydroxy-3-oxobutyl phosphate + 5-amino-6-(D-ribitylamino)uracil = 6,7-dimethyl-8-(1-D-ribityl)lumazine + phosphate + 2 H2O + H(+)
- 6,7-dimethyl-8-ribityllumazine synthase, chloroplastic (EC 2.5.1.78), 2 proteins: (2S)-2-hydroxy-3-oxobutyl phosphate + 5-amino-6-(D-ribitylamino)uracil = 6,7-dimethyl-8-(1-D-ribityl)lumazine + phosphate + 2 H2O + H(+)
Step 2 of 2:
- Riboflavin synthase (EC 2.5.1.9), 27 proteins: 2 6,7-dimethyl-8-(1-D-ribityl)lumazine + H(+) = 5-amino-6-(D-ribitylamino)uracil + riboflavin
